Protein: TGIF2 (TGFB induced factor homeobox 2)
Species: Homo sapiens
Database: PhosphoSitePlus regulatory sites
Protein type: DNA-binding
UniProt: Q9GZN2

Modified sites with a known effect (2):
- T182 phosphorylation: PTGGLFNtPPPTPPE | function: molecular association, regulation | process: carcinogenesis, induced; cell motility, induced; transcription, altered | protein binding: HDAC1 (induced) | other binding: DNA (induced) | PMID 36647029
- T186 phosphorylation: LFNTPPPtPPEQDKE | function: molecular association, regulation | process: carcinogenesis, induced; cell motility, induced; transcription, altered | protein binding: HDAC1 (induced) | other binding: DNA (induced) | PMID 36647029
